EC 3.4.23.26: Rhodotorulapepsin (BRENDA)
Reaction: Specificity similar to that of pepsin A. Cleaves Z-Lys-/-Ala-Ala-Ala and activates trypsinogen
Class: Hydrolases > Acting on peptide bonds (peptidases) > Aspartic endopeptidases
Synonyms: EC 3.4.23.6, Rhodotorula aspartic proteinase, Cladosporium acid protease, Cladosporium acid proteinase, Paecilomyces proteinase, Proteinase, Cladosporium aspartic, Proteinase, Paecilomyces, Proteinase, Rhodotorula glutinis aspartic, Proteinase, Rhodotorula glutinis aspartic, II, Rhodotorula acid proteinase, Rhodotorula glutinis acid proteinase, EC 3.4.99.15, extracellular acid protease

Protein:
- Paecilomyces variotii, Rhodotorula glutinis, Cladosporium sp., Rhodotorula mucilaginosa, Rhodotorula mucilaginosa L7 [Takahashi 1976, Liu 1973, Liu 1974, Kanazawa 1977, Subramanian 1984, Lario 2015]
- K-24; Rhodotorula glutinis, Rhodotorula glutinis K-24 [Majima 1988, Oda 1972, Kamada 1972]
- No. 45-2; Cladosporium sp., Cladosporium sp. No. 45-2 [Murao 1972, Oda 1973]
- isolated from soil; Rhodotorula glutinis, Rhodotorula glutinis K-24 [Murao 2004]

Substrates and products:
- substrate specificity, overview, high activity with increasing chain length and Ala at the N-terminal side of the scissile bond, no activity with Z-Lys-Ala-Ala; Rhodotorula glutinis, Rhodotorula glutinis K-24 [Murao 2004]
- Asp-Arg-Val-Tyr-Ile-His-Pro-Phe-His-Leu-Leu-Val-Tyr-Ser + H2O -> ? (preferential cleavage of: Tyr-Ile and Leu-Val, at a lower rate: Val-Tyr and Leu-Leu); Rhodotorula glutinis, Rhodotorula glutinis K-24 [Majima 1988]
- azocasein + H2O -> ?; Rhodotorula mucilaginosa, Rhodotorula mucilaginosa L7 [Lario 2015]
- Benzyloxycarbonyl-Glu-Tyr + H2O -> Benzyloxycarbonyl-Glu + Tyr; Rhodotorula glutinis, Rhodotorula glutinis K-24, Cladosporium sp., Cladosporium sp. No. 45-2 [Oda 1972, Oda 1973]
- Benzyloxycarbonyl-Gly-Phe + H2O -> Benzyloxycarbonyl-Gly + Phe; Rhodotorula glutinis, Rhodotorula glutinis K-24, Cladosporium sp., Cladosporium sp. No. 45-2 [Oda 1972, Oda 1973]
- Benzyloxycarbonyl-Phe-Tyr + H2O -> Benzyloxycarbonyl-Phe + Tyr; Rhodotorula glutinis, Rhodotorula glutinis K-24, Cladosporium sp., Cladosporium sp. No. 45-2 [Oda 1972, Oda 1973]
- casein + H2O -> ?; Cladosporium sp., Cladosporium sp. No. 45-2 [Murao 1972]
- casein + H2O -> ? (high activity); Rhodotorula glutinis, Rhodotorula glutinis K-24 [Murao 2004]
- Copoly-L-Leu-L-Lys*HBr + H2O -> ? (1:1, DPn: 50); Rhodotorula glutinis, Cladosporium sp. [Oda 1972, Oda 1973]
- Copoly-L-Leu-L-Orn-NH2*HBr + H2O -> ? (1:1, DPn: 50); Rhodotorula glutinis, Rhodotorula glutinis K-24, Cladosporium sp., Cladosporium sp. No. 45-2 [Oda 1972, Oda 1973]
- DRVYIHPFHLLVYS + H2O -> DRVY + IHPFHLL + VYS (tetradecapaptide renin substrate, cleavage pattern, overview); Rhodotorula glutinis, Rhodotorula glutinis K-24 [Murao 2004]
- Gly-Leu-Tyr + H2O -> Gly-Leu + Tyr; Rhodotorula glutinis, Rhodotorula glutinis K-24, Cladosporium sp., Cladosporium sp. No. 45-2 [Oda 1972, Oda 1973]
- Hemoglobin + H2O -> ?; Cladosporium sp., Cladosporium sp. No. 45-2, Rhodotorula glutinis, Rhodotorula glutinis K-24 [Murao 1972, Kamada 1972]
- Z-Lys-Ala-Ala-Ala + H2O -> Z-Lys + Ala-Ala-Ala; Rhodotorula glutinis, Rhodotorula glutinis K-24 [Murao 2004]
- Z-Lys-Leu-Ala-Ala + H2O -> Z-Lys + Leu-Ala-Ala; Rhodotorula glutinis, Rhodotorula glutinis K-24 [Murao 2004]

Inhibitors (-):
- 1,2-epoxy-3-(4-nitrophenoxy)propane; Paecilomyces variotii [Takahashi 1976]
- 4-bromo-phenacylbromide; Rhodotorula glutinis [Murao 2004]
- alpha-Diazo-p-bromo acetophenone; Cladosporium sp. [Oda 1973]
- alpha-Diazo-p-bromo acetophenone (weak); Rhodotorula glutinis [Oda 1972]
- diazoacetyl glycine ethyl ester; Rhodotorula glutinis [Murao 2004]
- Diazoacetyl-DL-norleucine methyl ester; Cladosporium sp. [Oda 1973]
- Diazoacetyl-DL-norleucine methyl ester (i.e. DAN); Rhodotorula glutinis [Murao 2004]
- Diazoacetyl-DL-norleucine methyl ester (in presence of Cu2+); Rhodotorula glutinis [Liu 1973]
- Diazoacetyl-DL-norleucine methyl ester (in presence of Cu2+; pH optimum of inactivation: 5.5-6); Paecilomyces variotii [Takahashi 1976]
- Diazoacetyl-DL-norleucine methyl ester 5.4; active-site directed irreversible inhibitor; in presence of Cu2+; Cladosporium sp. [Kanazawa 1977]
- Diazoacetyl-Gly ethyl ester; Cladosporium sp. [Oda 1973]
- Diazoacetyl-Gly ethyl ester (in presence of cupric ions); Rhodotorula glutinis [Liu 1973]
- Hg2+ (weak); Cladosporium sp. [Murao 1972]
- N-Diazoacetyl-N'-2,4-dinitrophenylethylenediamine; Rhodotorula glutinis [Liu 1974]
- Ni2+ (weak); Cladosporium sp. [Murao 1972]
- p-bromophenacyl bromide; Rhodotorula glutinis [Oda 1972]
- PCMB (weak); Cladosporium sp. [Murao 1972]
- pepstatin; Paecilomyces variotii [Takahashi 1976]
- pepstatin Ac (60% inhibition at 0.031 mM, addition to cell culture enhances the cell growth and changes the optimal growth temperature); Rhodotorula glutinis [Murao 2004]
- sodium lauryl sulfate; Cladosporium sp. [Murao 1972]
- Streptomyces-pepsin inhibitor (from Streptomyces naniwaensis); Rhodotorula glutinis [Kamada 1972]
- Streptomyces-pepsin inhibitor (most resistant towards Streptomyces-pepsin inhibitor among the acid proteases tested); Cladosporium sp. [Murao 1972]
- sulfhydryl reagents; Cladosporium sp. [Murao 1972]
- Zn2+ (weak); Cladosporium sp. [Murao 1972]

Localisation:
- extracellular; Rhodotorula glutinis, Rhodotorula mucilaginosa [Murao 2004, Lario 2015]

Subunits:
- x * 34500, SDS-PAGE; Rhodotorula mucilaginosa [Lario 2015]

Molecular weight:
- 29000 Da (gel filtration); Rhodotorula glutinis [Murao 2004]
- 29000-30000 Da (Rhodotorula glutinis, sedimentation equilibrium method, gel filtration); Rhodotorula glutinis [Oda 1972]
- 30000 Da (sedimentation equilibrium analysis); Rhodotorula glutinis [Murao 2004]
- 30000-32000 Da (Cladosporium sp. No. 45-2, gel filtration, sedimentation equilibrium method); Cladosporium sp. [Oda 1973]

pH optimum:
- 2-2.5; Rhodotorula glutinis [Murao 2004]
- 2-2.5 (casein); Rhodotorula glutinis [Kamada 1972]
- 2.5-2.7 (casein, hemoglobin); Cladosporium sp. [Murao 1972]
- 2.5-3 (acid denatured hemoglobin); Rhodotorula glutinis [Kamada 1972]
- 5; Rhodotorula mucilaginosa [Lario 2015]

pH range:
- 1-3.5 (1: about 20% of activity maximum, 3.5: about 50% of activity maximum); Rhodotorula glutinis [Kamada 1972]
- 1-4 (1: about 25% of activity maximum, 4.0: about 40% of activity maximum, hemoglobin); Rhodotorula glutinis [Kamada 1972]
- 1.5-6 (about 25% of activity maximum at pH 1.5 and 6); Cladosporium sp. [Murao 1972]
- 4.3-7.3 (the enzyme shows more than 60% activity between pH 4.3 and 7.3); Rhodotorula mucilaginosa [Lario 2015]

Temperature optimum:
- 50 °C; Rhodotorula mucilaginosa [Lario 2015]
- 55 °C; Cladosporium sp. [Murao 1972]
- 60 °C; Rhodotorula glutinis [Kamada 1972]

Temperature range:
- 30-65 °C (30°C and 65°C: about 40% of activity maximum); Cladosporium sp. [Murao 1972]
- 35-60 °C (the enzyme retains more than 70 % of activity between 35 and 60°C); Rhodotorula mucilaginosa [Lario 2015]
- 37-65 °C (37°C: about 40% of activity maximum, 65°C: about 70% of activity maximum); Rhodotorula glutinis [Kamada 1972]

pI:
- 4.5 (isoelectric focusing); Rhodotorula glutinis [Murao 2004]

pH stability:
- 2.5 (70°C, 10 min, loss of activity); Cladosporium sp. [Murao 1972]
- 2.5-6.5 (37°C, 20 h, stable); Rhodotorula glutinis [Kamada 1972]
- 2.5-7 (30°C, 20 h, stable); Cladosporium sp. [Murao 1972]
- 5-8 (the enzyme is stable at pH up to 5.0 and retains on average, 50% of its maximal activity at pH 7.3, but no more than 5% after a 4-h incubation at pH 8.0); Rhodotorula mucilaginosa [Lario 2015]

Thermal stability:
- 30 °C (pH 2.5-7.0, 20 h, stable); Cladosporium sp. [Murao 1972]
- 37 °C (pH 2.5-6.5, 20 h, stable); Rhodotorula glutinis [Kamada 1972]
- 50-60 °C (the enzyme is highly stable at temperature below 50°C. After 30 min of incubation at 55°C, the residual proteolytic activity is 24% lower than its initial value, and at 60°C the activity loss is 88%); Rhodotorula mucilaginosa [Lario 2015]
- 65 °C (pH 4.0, 10 min, stable below); Rhodotorula glutinis [Kamada 1972]
- 70 °C (pH 2.5, 10 min, loss of activity); Cladosporium sp. [Murao 1972]
- 70 °C (pH 4.0, 10 min, 20% loss of activity); Rhodotorula glutinis [Kamada 1972]

Stability:
- the enzyme is stable for 24 h in the presence of high concentrations of NaCl (0.5-3.5 M); Rhodotorula mucilaginosa [Lario 2015]

Crystal structure:
- purified native enzyme, 3times crystallization; Rhodotorula glutinis [Murao 2004]

Purification:
- CM-Sepharose column chromatography; Rhodotorula mucilaginosa [Lario 2015]
- K-24; Rhodotorula glutinis [Kamada 1972]
- native enzyme from strain K-24 by ammonium sulfate fractionation, acetone precipation, gel filtration to homogeneity; Rhodotorula glutinis [Murao 2004]
- No. 45-2; Cladosporium sp. [Murao 1972]

Names used:
- extracellular acid protease; Rhodotorula mucilaginosa [Lario 2015]

References:
[Majima 1988] Majima, E.; Oda, K.; Murao, S.; Ichishima, E. Comparative study on the specificities of several fungal aspartic and acidic proteinases towards the tetradecapeptide of a renin substrate (1988), Agric. Biol. Chem., 52, 787-793.
[Takahashi 1976] Takahashi, K.; Chang, W.J. The structure and function of acid proteases. V. Comparative studies on the specific inhibition of acid proteases by diazoacetyl-DL-norleucine methyl ester, 1,2-epoxy-3-(p-nitrophenoxy) propane and pepstatin (1976), J. Biochem., 80, 497-506.
[Murao 1972] Murao, S.; Funakoshi, S.; Oda, K. Acid protease of Cladosporium species No. 45-2. I. Purification, crystallization, and some enzymic properties of acid protease of Cladosporium species No. 45-2 (1972), Agric. Biol. Chem., 36, 1327-1333.
[Oda 1972] Oda, K.; Kamada, M.; Murao, S. Extracellular acid protease of yeasts. IV. Physicochemical properties and substrate specificity of acid protease of Rhodotorula glutinis K-24 (1972), Agric. Biol. Chem., 36, 1103-1108.
[Kamada 1972] Kamada, M.; Oda, K.; Murao, S. Extracellular protease of yeasts. III. Purification of the extracellular acid protease of Rhodotorula glutinis K-24 and its general properties (1972), Agric. Biol. Chem., 36, 1095-1101.
[Oda 1973] Oda, K.; Funakoshi, S.; Murao, S. Acid protease of Cladosporium species No. 45-2. II. Physicochemical properties and substrate specificity of acid protease isolated from Cladosporium species No. 45-2 (1973), Agric. Biol. Chem., 37, 1723-1729.
[Liu 1973] Liu, C.L.; Ohtsuki, K.; Hatano, H. Inactivation of Rhodotorula glutinis acid protease by diazoacetyl compounds (1973), J. Biochem., 73, 671-673.
[Liu 1974] Liu, C.L.; Hatano, H. An aspartic acid residue at the active site of Rhodotorula glutinis acid protease (1974), FEBS Lett., 42, 352-354.
[Kanazawa 1977] Kanazawa, H. Acid proteases. I. Inactivation of Cladosporium acid protease by diazoacetyl-DL-norleucine methyl ester as an active-site-directed irreversible inhibitor (1977), J. Biochem., 81, 1739-1744.
[Subramanian 1984] Subramanian, E.; Cook, W.J. Crystallization and preliminary X-ray investigation of acid protease from Cladosporium (1984), J. Biol. Chem., 259, 1251-1252.
[Murao 2004] Murao, S. Rhodotorulapepsin (2004), Handbook of Proteolytic Enzymes (Barrett, J. ; Rawlings, N. D. ; Woessner, J. F. , eds. ), 1, 139-140.
[Lario 2015] Lario, L.; Chaud, L.; Almeida, M.; Converti, A.; Duraes Sette, L.; Pessoa, A. Production, purification, and characterization of an extracellular acid protease from the marine Antarctic yeast Rhodotorula mucilaginosa L7 (2015), Fungal Biol., 119, 1129-1136 .